ASAP1-RAB11A-RAB11FIP3 complex
Homo sapiens, CORUM

Synonyms: ASAP1-RAB11-FIP3 complex
Functions: recycling endosome
Cell line: HEK 293T cells
Purification: coimmunoprecipitation
Reference: PMID 18685082

Subunits (3):
- ASAP1 (ArfGAP with SH3 domain, ankyrin repeat and PH domain 1): Arf-GAP with SH3 domain, ANK repeat and PH domain-containing protein 1
- RAB11A (RAB11A, member RAS oncogene family): Ras-related protein Rab-11A
- RAB11FIP3 (RAB11 family interacting protein 3): Rab11 family-interacting protein 3
